CDP-diacylglycerol biosynthesis III

Source: MetaCyc pathway diagram

Processes:
1. DHAP + H+ + NAD(P)H => sn-glycerol 3-phosphate + NAD(P)+
   catalysed by: GpsA
2. an acyl-[acyl-carrier protein] + phosphate => acyl-carrier protein + an acyl phosphate
   catalysed by: PlsX (needs or is activated by Mg2+)
3. an acyl phosphate + sn-glycerol 3-phosphate => phosphate + a 1-acyl-sn-glycerol 3-phosphate
   catalysed by: PlsY [plasma membrane]
4. an acyl-[acyl-carrier protein] + a 1-acyl-sn-glycerol 3-phosphate => acyl-carrier protein + a 1,2-diacyl-sn-glycerol 3-phosphate
   catalysed by: PlsC [plasma membrane]; YDL052C; PlsC; lysophosphatidate acyltransferase
5. a 1,2-diacyl-sn-glycerol 3-phosphate + H+ + CTP => a CDP-diacylglycerol + diphosphate
   catalysed by: CDS 2 [mitochondrial inner membrane]; CdsA; CdsA [plasma membrane]; CDS 1 [membrane]; CDP-diacylglycerol synthase [mitochondrial inner membrane]; CDP-diacylglycerol synthase [membrane]; phosphatidate cytidylyltransferase / phytol kinase [chloroplast membrane]

Identifier: PWY-5981
